phaseollin biosynthesis

2 reactions in ModelSEED biochemistry, ordered through shared intermediates.

1. RXN-5111.c (rxn24048): DMAPP + (6aR,11aR)-3,9-Dihydroxypterocarpan => PPi + Phaseollidin
2. RXN-5112.c (rxn24052): NADPH + O2 + H+ + Phaseollidin => 2 H2O + NADP + Phaseolin

Classes: Isoflavonoid Phytoalexin Biosynthesis; Isoflavonoid Biosynthesis; Phytoalexin Biosynthesis; Flavonoid Biosynthesis; Phenylpropanoid Derivative Biosynthesis; Secondary Metabolite Biosynthesis

Contained in: superpathway of pterocarpan biosynthesis (via daidzein)